Organism: Actinobacillus pleuropneumoniae serovar 7 str. AP76
Source: CollecTF

Activated targets (2):
Operon APP7_1631 to APP7_1629
  - APP7_1631: site GATAATGATTTTCATTAAC at NC_010939.1:1823334-1823352, Visual sequence inspection, Western blot (quantitative) expression analysis, PMID 15908404
  - APP7_1629

Regulon: Fur regulon
Regulator gene: B3H1Z1
